A compound

Properties:
* Formula: C8H8O3
* Exact mass: 152.0473
* Mol weight: 152.15

Reactions:
* this compound <=> 3-Cresol + CO2 (R03567, EC 4.1.1.52)
* Acetyl-CoA + 3 Malonyl-CoA + NADPH + H+ <=> this compound + 4 CoA + 3 CO2 + NADP+ + H2O (R07253, EC 2.3.1.165)
* ATP + this compound + CoA <=> AMP + Diphosphate + 6-Methylsalicylyl-CoA (R11370, EC 6.2.1.-)

Pathways:
* Biosynthesis of enediyne antibiotics (map01059)
* Metabolic pathways (map01100)
* Biosynthesis of secondary metabolites (map01110)

Modules:
* 3,6-Dimethylsalicylyl-CoA biosynthesis, malonyl-CoA => this compound => 3,6-dimethylsalicylyl-CoA (M00829)

Classification:
* Lipids > PK  Polyketides > PK13 Aromatic polyketides > PK1301 Monocyclic aromatic polyketides

The compound described above: 6-Methylsalicylate
KEGG compound C02657
Also called: 6-Methylsalicylic acid; 2-Hydroxy-6-methylbenzoic acid; 6-Methyl-2-hydroxybenzenecarboxylate

Cross-references:
* CAS: 567-61-3
* PubChem: 5630
* LIPIDMAPS: LMPK13010002
* KNApSAcK: C00000486
* NIKKAJI: J6.524B
